1,4-dihydroxy-2-naphthoate biosynthesis in Escherichia fergusonii (strain ATCC 35469 / DSM 13698 / CCUG 18766 / IAM 14443 / JCM 21226 / LMG 7866 / NBRC 102419 / NCTC 12128 / CDC 0568-73)

Class: Quinol/quinone metabolism

Sub-pathway: 1,4-dihydroxy-2-naphthoate from chorismate
Step 2 of 7: 2-succinyl-5-enolpyruvyl-6-hydroxy-3-cyclohexene-1-carboxylate synthase, gene menD (EFER_0904), UniProt B7LM66, EC 2.2.1.9
  isochorismate + 2-oxoglutarate + H(+) = 5-enolpyruvoyl-6-hydroxy-2-succinyl-cyclohex-3-ene-1-carboxylate + CO2 [RHEA:25593]
  Cofactors: Mg(2+), Mn(2+), thiamine diphosphate
  Function: Catalyzes the thiamine diphosphate-dependent decarboxylation of 2-oxoglutarate and the subsequent addition of the resulting succinic semialdehyde-thiamine pyrophosphate anion to isochorismate to yield 2-succinyl-5-enolpyruvyl-6-hydroxy-3-cyclohexene-1-carboxylate (SEPHCHC).
  Evidence for the pathway: by sequence model
Step 3 of 7: 2-succinyl-6-hydroxy-2,4-cyclohexadiene-1-carboxylate synthase, gene menH (EFER_0905), UniProt B7LM67, EC 4.2.99.20
  5-enolpyruvoyl-6-hydroxy-2-succinyl-cyclohex-3-ene-1-carboxylate = (1R,6R)-6-hydroxy-2-succinyl-cyclohexa-2,4-diene-1-carboxylate + pyruvate [RHEA:25597]
  Function: Catalyzes a proton abstraction reaction that results in 2,5-elimination of pyruvate from 2-succinyl-5-enolpyruvyl-6-hydroxy-3-cyclohexene-1-carboxylate (SEPHCHC) and the formation of 2-succinyl-6-hydroxy-2,4-cyclohexadiene-1-carboxylate (SHCHC).
  Evidence for the pathway: by sequence model
Step 4 of 7: o-succinylbenzoate synthase, gene menC (EFER_0907), UniProt B7LM69, EC 4.2.1.113
  (1R,6R)-6-hydroxy-2-succinyl-cyclohexa-2,4-diene-1-carboxylate = 2-succinylbenzoate + H2O [RHEA:10196]
  Cofactors: a divalent metal cation
  Evidence for the pathway: by sequence model
